Organism: Salmonella paratyphi B (strain ATCC BAA-1250 / SPB7)

Member: tRNA-cytidine(32) 2-sulfurtransferase, gene ttcA (SPAB_01611), UniProt A9MXN4, EC 2.8.1.-
  cytidine(32) in tRNA + S-sulfanyl-L-cysteinyl-[cysteine desulfurase] + AH2 + ATP => 2-thiocytidine(32) in tRNA + L-cysteinyl-[cysteine desulfurase] + A + AMP + diphosphate + H(+) [RHEA:57048]
  Cofactors: Mg(2+), [4Fe-4S] cluster
  Location: Cytoplasm
  Function: Catalyzes the ATP-dependent 2-thiolation of cytidine in position 32 of tRNA, to form 2-thiocytidine (s(2)C32). The sulfur atoms are provided by the cysteine/cysteine desulfurase (IscS) system.
  Evidence for the pathway: by sequence model

Pathway: tRNA modification in Salmonella paratyphi B (strain ATCC BAA-1250 / SPB7).
